Severe acute respiratory syndrome coronaviruses’ lifecycle and possible mechanisms of interference with p53 and its regulatory pathways
Viral strategies for circumventing p53: the case of severe acute respiratory syndrome coronavirus. Camila Martin Cardozo, et al. Curr Opin Oncol. 2021 Mar;33(2):149-158. PMC7924916, F1

Severe acute respiratory syndrome coronaviruses’ lifecycle and possible mechanisms of interference with p53 and its regulatory pathways. Panel a: severe acute respiratory syndrome-related coronavirus (SARS-CoV and SARS-CoV-2) lifecycle, from entry into cells to release of newly synthetized virions. Viral particles recognize host receptors via spike glycoprotein (S protein), enter host cells by membrane fusion, releasing the RNA genome into the cytosol, where it is translated into the replicase proteins (see panel b). Replication occurs in virus-induced double-membrane vesicles (DMVs) derived from the endoplasmic reticulum (ER), in which incoming positive-strand genome serves as a template for full-length negative-strand RNA and sub genomic (sg)RNA, the translation of which results generates structural proteins and accessory proteins (N, S, M, and E). Maturation into the ER–Golgi complex leads to virion assembly and release from the plasma membrane. N, S, M, E: nucleocapsid, spike, membrane and envelope viral proteins, respectively. Panel b: viral genome and open reading frames, highlighting ORF1a encoding the viral polyprotein PP1a and PP1b (top) supporting the production of 16 nonstructural proteins (middle), including the multidomain protein nsp3 (bottom). Panel c: two antagonist mechanisms of interference with p53. Left, interaction of SUD-PLpro domains of nsp3 with RCHY1, inducing p53 degradation by the ubiquitin-proteasome pathway. Right, interaction of nsp2 with prohibitins (PHB) 1 and 2, disrupting mitochondrial metabolism and causing the release of reactive oxygen species (ROS), which in turn may activate p53 through a DNA-damage-dependent pathway.

Possible Homo sapiens genes, matched automatically to the figure's text: PPIA, PPIB, NPS, MPL, MPI, PHB2
Possible Mus musculus genes, matched automatically to the figure's text: Ppia, Ppib, Nps, Mpl, Mpi, Ie, Phb2
